Organism: Staphylococcus epidermidis (strain ATCC 12228 / FDA PCI 1200)

Member: Pyridoxal 5'-phosphate synthase subunit PdxS, gene pdxS (SE_2262), UniProt Q8CQV7, EC 4.3.3.6
  aldehydo-D-ribose 5-phosphate + D-glyceraldehyde 3-phosphate + L-glutamine = pyridoxal 5'-phosphate + L-glutamate + phosphate + 3 H2O + H(+) [RHEA:31507]
  Function: Catalyzes the formation of pyridoxal 5'-phosphate from ribose 5-phosphate (RBP), glyceraldehyde 3-phosphate (G3P) and ammonia. The ammonia is provided by the PdxT subunit. Can also use ribulose 5-phosphate and dihydroxyacetone phosphate as substrates, resulting from enzyme-catalyzed isomerization of RBP and G3P, respectively.
  Evidence for the pathway: by sequence model
Member: Pyridoxal 5'-phosphate synthase subunit PdxT, gene pdxT (SE_2261), UniProt Q8CQV8, EC 4.3.3.6, 3.5.1.2
  aldehydo-D-ribose 5-phosphate + D-glyceraldehyde 3-phosphate + L-glutamine = pyridoxal 5'-phosphate + L-glutamate + phosphate + 3 H2O + H(+) [RHEA:31507]
  L-glutamine + H2O = L-glutamate + NH4(+) [RHEA:15889]
  Function: Catalyzes the hydrolysis of glutamine to glutamate and ammonia as part of the biosynthesis of pyridoxal 5'-phosphate. The resulting ammonia molecule is channeled to the active site of PdxS.
  Evidence for the pathway: by sequence model

Pathway: pyridoxal 5'-phosphate biosynthesis (cofactor biosynthesis) in Staphylococcus epidermidis (strain ATCC 12228 / FDA PCI 1200).
